# GA2 + H2O <=> Lactosylceramide + N-Acetyl-D-galactosamine
KEGG reaction R06001

Equation
GA2 + H2O <=> Lactosylceramide + N-Acetyl-D-galactosamine

Compounds
  H2O (C00001, H2O)
  N-Acetyl-D-galactosamine (C01132, C8H15NO6)

Enzymes
  beta-N-acetylhexosaminidase (EC 3.2.1.52)

Orthologs
  hexosaminidase (HEXA_B, K12373): human HEXA, HEXB; Arabidopsis HEXO2, HEXO3, HEXO1

Comment
  Same as: R03492
